Receptor: Slc7a6
Organism: Mus musculus
Protein name: Y+L amino acid transporter 2

Ligands in cell-cell communication lists:
L-Glutamine: listed by MEBOCOST; metabolite transporter; PMID 26724577